EC 2.4.2.7: adenine phosphoribosyltransferase (BRENDA) (part 1 of 4)
Synonyms: adenine phosphoribosyl transferase, adenine phosphoribosylpyrophosphate transferase, adenine phosphoribosyltransferase, adenione PRTase, adenosine phosphoribosyltransferase, adenylate pyrophosphorylase, adenylic pyrophosphorylase, AMP pyrophosphorylase, AMP-pyrophosphate phosphoribosyltransferase, AMP:pyrophosphate phospho-D-ribosyltransferase, APRT, APRTase, apT, APT1, APT2, APT4, APT5, ApTR, gpT-1, More, phosphoribosyltransferase, adenine, SSO2342, transphosphoribosidase
BRENDA pathways: purine metabolism
KEGG pathways: Biosynthesis of secondary metabolites; Purine metabolism
MetaCyc pathways: (aminomethyl)phosphonate degradation; adenine and adenosine salvage I; adenine and adenosine salvage II; adenine and adenosine salvage III; adenine salvage; glyphosate degradation III; xanthine and xanthosine salvage

Protein in Homo sapiens: studied in [Arnold 1978, Holden 1979, Thomas 1973, Wilson 1986, Sahota 1994, Hidaka 1988, Ea 2009, Ceballos-Picot 2009, Iwaki 2010, Baranowska-Bosiacka 2009, Parker 2011]; APRT (P07741) [Phillips 1999, Silva 2004a, Di Pietro 2007, Silva 2008, Huyet 2018, Ozeir 2019]; patients with partial deficiency in hypoxanthine-guanine phosphoribosyltransferase, (HPRT-) (Propositus), and control(HPRT+) [Crespillo 2003]; Japanese patients with 2,8-dihydroxyadenine urolithiasis [Taniguchi 2004]
Reaction and mechanism in Homo sapiens: AMP + diphosphate = adenine + 5-phospho-alpha-D-ribose 1-diphosphate (the enzyme with reversible activities has an ordered sequential bibi reaction mechanism) [Huyet 2018]; AMP + diphosphate = adenine + 5-phospho-alpha-D-ribose 1-diphosphate (molecular reaction mechanism in both directions of the reaction for hAPRT: in the forward reaction, SN2-type molecular mechanism including some SN1 characteristics, and in the reverse reaction, a proposed magnesium-assisted SN2-type mechanism, detailed overview) [Ozeir 2019]
Natural substrates and products in Homo sapiens: adenine + 5-phospho-alpha-D-ribose 1-diphosphate -> AMP + diphosphate (human APRT deficiency results in serious kidney illness such as nephrolithiasis, interstitial nephritis, and chronic renal failure as a result of 2,8-dihydroxyadenine precipitation in the renal interstitium) [Silva 2004a]; 5-phospho-alpha-D-ribosyl-1-diphosphate + adenine -> AMP + diphosphate (enzyme deficiency leads to severe renal failure, overview) [Di Pietro 2007]; adenine + 5-phospho-alpha-D-ribose 1-diphosphate -> AMP + diphosphate [Baranowska-Bosiacka 2009]; adenine + 5-phospho-alpha-D-ribose 1-diphosphate <=> AMP + diphosphate [Huyet 2018, Ozeir 2019]
Substrates and products in Homo sapiens: 2,6-diaminopurine + 5-phospho-alpha-D-ribose 1-diphosphate -> 2,6-diaminopurine ribotide + diphosphate [Arnold 1978, Thomas 1973]; 4-amino-5-imidazolecarboxamide + 5-phospho-alpha-D-ribose 1-diphosphate -> 4-amino-5-imidazolecarboxamide ribotide + diphosphate [Arnold 1978, Thomas 1973]; 6-mercaptopurine + 5-phospho-alpha-D-ribose 1-diphosphate -> 6-mercaptopurine ribotide + diphosphate [Arnold 1978]; adenine + 5-phospho-alpha-D-ribose 1-diphosphate -> AMP + diphosphate (highly specific for the donor substrate) [Arnold 1978]; no substrate: adenosine [Arnold 1978]; no substrate: hypoxanthine,guanine [Arnold 1978]; adenine + 5-phospho-alpha-D-ribose 1-diphosphate -> AMP + diphosphate [Holden 1979, Wilson 1986, Silva 2008]; adenine + 5-phospho-alpha-D-ribose 1-diphosphate -> AMP + diphosphate (best acceptor substrate) [Thomas 1973]; no donor substrates: D-ribose 5-phosphate, ribose 1-phosphate [Thomas 1973]; at 0°C in the absence of Mg2+ but in presence of substrates the enzyme catalyzes a rapid and limited synthesis of AMP [Thomas 1973]; 5-phospho-alpha-D-ribosyl-1-diphosphate + adenine -> AMP + diphosphate [Di Pietro 2007]; adenine + 5-phospho-alpha-D-ribose 1-diphosphate <=> AMP + diphosphate [Di Pietro 2007]; adenine + 5-phospho-alpha-D-ribose 1-diphosphate <=> AMP + diphosphate (human APRT catalyzes the transformation of adenine into AMP and vice versa) [Huyet 2018]; both the PRPP and ADE substrates are well ordered in all four subunits of the enzyme's crystal asymmetric unit, substrates' binding structures, overview. Residue Tyr105 favors the forward reaction. Tyr105 is in contact with both adenine and PRPP substrates in the closed conformation of the flexible loop. It might therefore play a role in the enzyme catalytic processes [Huyet 2018]; adenine + 5-phospho-alpha-D-ribose 1-diphosphate <=> AMP + diphosphate (binding to hAPRT is substrate shape-specific in the forward reaction, whereas it is base-specific in the reverse reaction) [Ozeir 2019]; although hypoxanthine and adenine have the same chemical skeleton, which differs only by a hydroxyl instead of an amine at the C6 position away from the reactive N9 nitrogen, adenine seems to be the only purine metabolized by hAPRT [Ozeir 2019]
Metals and ions in Homo sapiens: Ca2+ [Arnold 1978]; Co2+ [Arnold 1978]; Mg2+ (required) [Arnold 1978]; Mg2+ (absolute requirement) [Arnold 1978]; Mg2+ (Mg2+ most effective) [Arnold 1978]; Mg2+ (maximal activity if Mg2+ is twice the concentration of 5-phospho-alpha-D-ribose 1-diphosphate) [Arnold 1978]; Mn2+ [Arnold 1978]; descendring order of efficency: Mg2+, Mn2+, Ca2+, Co2+, Ni2+, Zn2+ [Arnold 1978]; activity absolutely depends on presence of divalent cations [Arnold 1978]; Ni2+ [Arnold 1978]; Zn2+ [Arnold 1978]; Mg2+ [Thomas 1973, Baranowska-Bosiacka 2009]; Mg2+ (required, binding structure, overview) [Huyet 2018]; Mg2+ (required, enzyme binding structure, overview) [Ozeir 2019]
Inhibitors (-) in Homo sapiens: ADP [Arnold 1978]; AMP [Arnold 1978]; citrate [Arnold 1978]; GMP [Arnold 1978]; Hg2+ [Arnold 1978]; iodoacetate [Arnold 1978]; Na+ [Arnold 1978]; nucleotides (nucleotide mono-, di- and triphosphates of adenine, guanine and hypoxanthine) [Arnold 1978]; p-hydroxymercuribenzoate (not enzyme from monkey liver) [Arnold 1978]; SO42- [Arnold 1978]; succinate [Arnold 1978]; sulfhydryl reagents [Arnold 1978]; ATP [Thomas 1973]; adenine (substrate inhibition, 0.08 mM, 50% inhibition in Propositus (HPRT-) and 20% in control(HPRT+)) [Crespillo 2003]; AMP (2 mM, 80% inhibition with Propositus (HPRT-) and 58% in control(HPRT+)) [Crespillo 2003]; Pb2+ (inhibits the enzyme in erythrocytes about 25% at 0.0005 mM and about 20% at 0.0001 mM, and participates in hemolysis, the intensity of which negatively correlates with the activity of phosphoribosyltransferases, APRT inhibition as one of the mechanisms of lead toxicity) [Baranowska-Bosiacka 2009]; AMP (5-phospho-alpha-D-ribose 1-diphosphate and AMP compete for the same site where the latter also acts as a competitive inhibitor of the forward reaction. Tyr105 prevents strong inhibition of hAPRT by AMP) [Huyet 2018]
Ki in Homo sapiens: 0.15 mM for AMP (in Propositus (HPRT-)) [Crespillo 2003]; 0.22 mM for AMP (in (HPRT+)) [Crespillo 2003]; 0.0021 mM for AMP (pH 7.5, 23°C, recombinant mutant Y105F) [Huyet 2018]; 0.023 mM for AMP (pH 7.5, 23°C, recombinant wild-type enzyme) [Huyet 2018]
KM in Homo sapiens: 0.006 mM for 5-phospho-alpha-D-ribose 1-diphosphate [Arnold 1978, Holden 1979]; 0.14 mM for adenine [Arnold 1978]; 0.004 mM for adenine [Silva 2004a]; 0.0089 mM for 5-phospho-alpha-D-ribose 1-diphosphate [Silva 2004a]; 0.0016 mM for adenine (in (HPRT+)) [Crespillo 2003]; 0.0044 mM for adenine (in Propositus (HPRT-)) [Crespillo 2003]; 0.00085 mM for 5-phospho-alpha-D-ribose 1-diphosphate (pH 7.5, 23°C, recombinant mutant Y105F) [Huyet 2018]; 0.0029 mM for adenine (pH 7.5, 23°C, recombinant mutant Y105F) [Huyet 2018]; 0.0047 mM for adenine (pH 8.5, 23°C, recombinant mutant Y105F) [Huyet 2018]; 0.0061 mM for adenine (pH 7.5, 23°C, recombinant wild-type enzyme) [Huyet 2018]; 0.0063 mM for adenine (pH 8.5, 23°C, recombinant wild-type enzyme) [Huyet 2018]; 0.0168 mM for 5-phospho-alpha-D-ribose 1-diphosphate (pH 7.5, 23°C, recombinant wild-type enzyme) [Huyet 2018]; Michaelis-Menten kinetics [Ozeir 2019]
kcat in Homo sapiens: 0.012 s-1 for adenine (pH 8.5, 23°C, recombinant mutant Y105F) [Huyet 2018]; 0.013 s-1 for adenine (pH 7.5, 23°C, recombinant mutant Y105F) [Huyet 2018]; 0.013 s-1 for 5-phospho-alpha-D-ribose 1-diphosphate (pH 7.5, 23°C, recombinant mutant Y105F) [Huyet 2018]; 0.26 s-1 for adenine (pH 8.5, 23°C, recombinant wild-type enzyme) [Huyet 2018]; 3.85 s-1 for adenine (pH 7.5, 23°C, recombinant wild-type enzyme) [Huyet 2018]; 3.85 s-1 for 5-phospho-alpha-D-ribose 1-diphosphate (pH 7.5, 23°C, recombinant wild-type enzyme) [Huyet 2018]
kcat/KM in Homo sapiens: 2.6 mM-1 s-1 for adenine (pH 8.5, 23°C, recombinant mutant Y105F) [Huyet 2018]; 4.5 mM-1 s-1 for adenine (pH 7.5, 23°C, recombinant mutant Y105F) [Huyet 2018]; 15.3 mM-1 s-1 for 5-phospho-alpha-D-ribose 1-diphosphate (pH 7.5, 23°C, recombinant mutant Y105F) [Huyet 2018]; 42.6 mM-1 s-1 for adenine (pH 8.5, 23°C, recombinant wild-type enzyme) [Huyet 2018]; 229.2 mM-1 s-1 for 5-phospho-alpha-D-ribose 1-diphosphate (pH 7.5, 23°C, recombinant wild-type enzyme) [Huyet 2018]; 631.15 mM-1 s-1 for adenine (pH 7.5, 23°C, recombinant wild-type enzyme) [Huyet 2018]
Specific activity in Homo sapiens: 9.58 µmol/min/mg (purified enzyme) [Arnold 1978, Thomas 1973]; 21.8 µmol/min/mg (purified enzyme) [Holden 1979]; 0.0004-0.0006 µmol/min/mg (wild-type erythrocytes) [Ea 2009]; 0.00086 µmol/min/mg (HPRT F199C mutant erythrocytes) [Ea 2009]; APRT activity in HPRT-deficient MN9D mutant cells, overview [Ceballos-Picot 2009]; 0.0073 µmol/min/mg (wild-type MN9D cells) [Ceballos-Picot 2009]; enzyme activity in erythrocyte lysate in presence or absence of Pb2+, overview [Baranowska-Bosiacka 2009]
Function in Homo sapiens: malfunction (a congenital deficiency in the enzyme adenine phosphoribosyltransferase causes the disorder with 2,8-dihydroxyadenine crystalluria. In most cases, APRT deficiency is caused by autosomal recessive inheritance of a homozygote of the mutant gene APRT*Q0 or APRT*J, but there are also some cases in which the disorder is caused by the compound heterozygote APRT*Q0 and APRT*J) [Iwaki 2010]; physiological function (the enzyme enables the reutilization of purine base adenine converting it to mononucleotide AMP, substrate for the synthesis of high-energy nucleotides) [Baranowska-Bosiacka 2009]; evolution (APRT refers to the type I phosphoribosyltransferase (PRT) family, which belongs to the large glycosyltransferase family) [Huyet 2018]; malfunction (APRT deficiencies in this enzyme lead to 2,8-dihydroxyadenine urolithiasis, and renal and allograft failures) [Huyet 2018]; metabolism (enzyme APRT is a key enzyme in the purine salvage pathway in prokaryotes and eukaryotes) [Huyet 2018]; the hydroxyl group in conserved tyrosine 105 controls the protein dynamics and the catalytic efficiencies of the forward and reverse reactions. Determination of the key residues of the reaction and the catalytic flexible loop dynamics. Tyr105 is essential for cell growth by facilitating the forward reaction. The active site of APRT consists of a 13-amino-acid-long PRPP-binding motif, starting from Val123 in hAPRT, with a conserved A131TGGS/T core sequence which serves to anchor the 5'-monophosphate group of either PRPP or ribonucleotides. It also contains two adjacent aspartates (Asp127 and Asp128 in hAPRT), two arginines (Arg67 and Arg87), and a specific cis-peptide bond, between Asp65 and Ser66, which hold together the 2'- and 3'-OH of the ribose and the diphosphate moiety of PRPP. Analysis of the role of hAPRT flexible loop [Huyet 2018]; physiological function (phosphoribosyltransferases catalyze the displacement of a PRPP alpha-1'-diphosphate to a nitrogen-containing nucleobase. Phosphoribosyltransferase APRT residue Tyr105 is essential for cell growth by facilitating the forward reaction, The APRT Tyr105 drives purine biosynthesis in vivo. Tyr105 is key for the fine-tuning of the kinetic activity efficiencies of forward and reverse reactions. In crystallo activity shows that the hydroxyl group of Tyr105 is essential to select the bioactive conformation of the dynamic flexible loop and to form the products) [Huyet 2018]; metabolism (the reversible adenine phosphoribosyltransferase enzyme (APRT) is essential for purine homeostasis in prokaryotes and eukaryotes. In humans, APRT (hAPRT) is the only enzyme known to produce AMP in cells from dietary adenine. APRT can also process adenine analogues, which are involved in plant development or neuronal homeostasis) [Ozeir 2019]
Function in Homo sapiens: analysis of the molecular mechanism underlying substrate specificity of APRT and catalysis in both directions of the reaction. Comparison of the crystal structures of hAPRT complexed to three cellular nucleotide analogues (hypoxanthine, IMP, and GMP) with the phosphate-bound enzyme. Substrate shape recognition in the forward reaction, purine base recognition in the reverse reaction. Binding to hAPRT is substrate shape-specific in the forward reaction, whereas it is base-specific in the reverse reaction. Quantum mechanics/molecular mechanics (QM/MM) analysis suggests that the forward reaction is mainly a nucleophilic substitution of type 2 (SN2) with a mix of SN1-type molecular mechanism. Based on our structural analysis, a magnesium-assisted SN2-type mechanism is involved in the reverse reaction. Structure-function analysis, overview [Ozeir 2019]
Expression in Homo sapiens: mutational HPRT deficiency leads to increased APRT expression and activity in MN9D cells, microarray analysis of HPRT-deficient MN9D cells, phenotype with increases in APRT and mRNAs for engrailed 1 and 2, En1 and En2, transcription factors, overview [Ceballos-Picot 2009]
Localisation in Homo sapiens: cytosol (exclusively) [Arnold 1978]
Source tissue in Homo sapiens: erythrocyte [Arnold 1978, Holden 1979, Thomas 1973, Wilson 1986, Crespillo 2003, Ea 2009, Baranowska-Bosiacka 2009]; human enzyme found in all tissues with the highest specific activity in nucleated cells [Arnold 1978]; brain (fetal) [Silva 2004a]; kidney [Sahota 1994]; blood [Di Pietro 2007]; neuron [Ceballos-Picot 2009]; commercial preparation [Ozeir 2019]
Variants in Homo sapiens: alignment of amino acid sequences, correlation between human clinical missense mutations and structure, structure taken from Leishmania donovani enzyme [Phillips 1999]; L110P mutation is associated with renal dysfunction [Sahota 1994]; M136T 10.3% loss of activity [Hidaka 1988]; G133D (mutation in adenine phosphoribosyltransferase gene in patients with 2,8-dihydroxyadenine urolithiasis, Japanese patient) [Taniguchi 2004]; R67Q (mutation in adenine phosphoribosyltransferase gene in patients with 2,8-dihydroxyadenine urolithiasis, Japanese patient) [Taniguchi 2004]; V84W (mutation in adenine phosphoribosyltransferase gene in patients with 2,8-dihydroxyadenine urolithiasis, Japanese patient) [Taniguchi 2004]; determination and phenotype analysis of a naturally occuring mutation in the APRT gene by a homozygous 254 bp deletion-8 bp insertion mutation in exon 3, the patients shows sever renal failure, with pathological presence of adenine in both biological fluids, urinary stone excretion, and no enzyme activityin the hemolysate, overview [Di Pietro 2007]; heterozygotes for the 254 bp deletion-8 bp insertion of the APRT gene show a 69% lower APRT enzymatic activity [Di Pietro 2007]; a naturally occuring mutation T596G leading to amino acid exchange F199C in hypoxanthine guanine phosphoribosyltransferase, HPRT, EC 2.4.2.8, with 92% reduced activity and a severe gouty arthritis phenotype, while the mutation or HPRT deficiency typically lead to a 2-3fold increased APRT activity in erythrocytes. Modeling of the mutated protein for prediction of the mechanisms of partial enzymatic activity [Ea 2009]; identification of three cases of APRT*Q0 /APRT*J compound heterozygote-type APRT deficiency, genotyping, overview [Iwaki 2010]; E104L (site-directed mutagenesis, the mutation decreases the catalytic efficiency of the enzyme in the forward reaction) [Huyet 2018]; Saccharomyces cerevisiae strain DS1-2b expressing the Tyr105Phe variant of hAPRT displays a reduced growth rate in absence of exogenous adenine, similar to the Glu104Leu variant, compared with the wild-type [Huyet 2018]; Y105F (site-directed mutagenesis, the mutation increases the inhibitory effect of AMP while decreasing the catalytic efficiency of the enzyme in the forward reaction) [Huyet 2018]
Subunits in Homo sapiens: dimer (2 * 17000-20000, SDS-PAGE, gel filtration in guanidine hydrochloride, peptide mapping data suggest that the subunits are quite similar if not identical) [Holden 1979]; trimer (3 * 11100, SDS-PAGE) [Thomas 1973]; x * 19481, determination of amino acid sequence [Wilson 1986]; dimer (2 * 25000, SDS-PAGE) [Silva 2004a]; dimer (x-ray crystallography) [Silva 2008]
Molecular weight in Homo sapiens: 34000 Da (gel filtration, sucrose density gradient ultracentrifugation) [Arnold 1978, Thomas 1973]; 38200 Da (sedimentation equilibrium centrifugation) [Holden 1979]; 11100 Da (3 * 11100, SDS-PAGE) [Thomas 1973]; 19481 Da (x * 19481, determination of amino acid sequence) [Wilson 1986]; 25000 Da (2 * 25000, SDS-PAGE) [Silva 2004a]; 46000 Da (gel filtration) [Silva 2004a]
pH optimum in Homo sapiens: pI: 4.85 [Arnold 1978]; 7.4 (assay at) [Holden 1979, Baranowska-Bosiacka 2009]; 7.5-8.5 (assay at) [Huyet 2018]; 7.5 (assay at) [Ozeir 2019]
pH range in Homo sapiens: 7.4-9.5 (broad maximum) [Arnold 1978, Thomas 1973]
Temperature optimum in Homo sapiens: 37 °C (assay at) [Arnold 1978, Thomas 1973, Baranowska-Bosiacka 2009]; at 0°C in the absence of Mg2+ but in presence of substrates enzyme catalyzes a rapid and limited synthesis of AMP [Thomas 1973]; 23 °C (assay at) [Huyet 2018, Ozeir 2019]
pI in Homo sapiens: 5.4 (isoelectric focusing) [Silva 2004a]
Thermal stability in Homo sapiens: 50 °C (half-inactivation time of control(HPRT+): 10 min) [Crespillo 2003]; 60 °C (half-inactivation time of control(HPRT+): 9 min) [Crespillo 2003]; 70 °C (complete inactivation of Propositus (HPRT-) after 20 min, complete inactivation of control(HPRT+) after 10 min) [Crespillo 2003]; 80 °C (complete inactivation of Propositus (HPRT-) after 13 min, complete inactivation of control(HPRT+) after 7 min) [Crespillo 2003]; compared with the substrate-free form, the unfolding temperature of the 5-phospho-alpha-D-ribose 1-diphosphate (PRPP)-bound enzyme is increased by 30°C, which suggests that PRPP protects the enzyme from thermodenaturation [Huyet 2018]; 47.6 °C (unfolding temperature of enzyme hAPRT with hypoxanthine) [Ozeir 2019]; 49.6 °C (unfolding temperature of enzyme hAPRT) [Ozeir 2019]; 50.3 °C (unfolding temperature of enzyme hAPRT with adenine) [Ozeir 2019]; 51.2 °C (unfolding temperature of enzyme hAPRT with IMP) [Ozeir 2019]; 52.1 °C (unfolding temperature of enzyme hAPRT with diphosphate) [Ozeir 2019]; 53 °C (unfolding temperature of enzyme hAPRT with GMP) [Ozeir 2019]; 53.5 °C (unfolding temperature of enzyme hAPRT with diphosphate and IMP) [Ozeir 2019]; 53.6 °C (unfolding temperature of enzyme hAPRT with diphosphate and GMP) [Ozeir 2019]; 59 °C (unfolding temperature of enzyme hAPRT with AMP) [Ozeir 2019]; 64.3 °C (unfolding temperature of enzyme hAPRT with diphosphate and AMP) [Ozeir 2019]; 79.6 °C (unfolding temperature of enzyme hAPRT with PRPP) [Ozeir 2019]; 79.7 °C (unfolding temperature of enzyme hAPRT with PRPP and hypoxanthine) [Ozeir 2019]; 79.9 °C (unfolding temperature of enzyme hAPRT with PRPP and adenine) [Ozeir 2019]
Stability in Homo sapiens: ammonium sulfate, 1 M, partially protects against inactivation during storage [Thomas 1973]; dithiothreitol, 10 mM, or dimethylsulfoxide, 5%, or 5-phospho-alpha-D-ribose 1-diphosphate, 1 mM, protects against inactivation during storage [Thomas 1973]
Storage in Homo sapiens: -70°C, purified enzyme, 5 mM MgCl2, 0.1 mM 5-phospho-alpha-D-ribose 1-diphosphate, stable for upt to 2 months [Thomas 1973]
Crystal structure in Homo sapiens: recombinant human APRT is crystallized in complex with adenosine 5'-monophosphate, hanging-drop vapour-diffusion method [Silva 2004a]; hanging drop vapour diffusion method, with 15% (v/v) glycerol, 25.5% (w/v) PEG 4000, 0.17 M sodium acetate, and 0.085 M Tris-HCl, pH 8.5 [Silva 2008]; comparison of the crystal structure of PRPP-Mg2+-bound hAPRT to the ADE/PRPP-Mg2+ and AMP complex structures [Huyet 2018]; enzyme complexes phosphate-hAPRT, hypoxanthine-PRPP-Mg2+-hAPRT, IMP-hAPRT, and GMP-hAPRT, mixing of 400 nl of 5 mg/ml protein complexes in 20 mM Tris-HCl, pH 7.4, 5 mM MgCl2, with 200 nl of crystallization solution made of 85 mM Tris-HCl, pH 8.5, 170 mM NaOAc, 19-21% PEG 4000, and 0-30% glycerol, overnight at 20°C, X-ray diffraction structrue determination and analysis at resolution 1.55-1.90 A, molecular replacement using the structure with PDB ID 6FCH as template, and modeling [Ozeir 2019]
Cloning in Homo sapiens: expression in Escherichia coli [Silva 2004a]; expressed in Escherichia coli BL21(DE3) cells [Silva 2008]; expressed in MN-9D cells [Ceballos-Picot 2009]; genotyping, genetic screening for mutant genes APRT*Q0 and APRT*J in two families [Iwaki 2010]; recombinant expression of wild-type and mutant hAPRTs in an APRT-free Saccharomyces cerevisiae strain, which is defective for de novo purine synthesis (strain DS1-2b) an extremely low intracellular concentration of ATP in yeast expressing both variants (Glu104Leu or Tyr105Phe) is observed [Huyet 2018]
Purification in Homo sapiens: hydroxyapathite column chromatography [Silva 2008]
Application in Homo sapiens: medicine (expression of both Escherichia coli purine nucleoside phosphorylase and human adenine phosphoribosyl transferase in tumor cell lines. Purine nucleoside phosphorylase cleaves purine nucleoside analogs to generate toxic adenine analogs, which are activated by adenine phosphoribosyl transferase to metabolites that inhibit RNA and protein synthesis. In vivo studies with 6-methylpurine-2'-deoxyriboside, 2-fluoro-2'-deoxyadenosine or 9-beta-D-arabinofuranosyl-2-fluoroadenine 5'-phosphate indicate that increased adenine phosphoribosyl transferase in human tumor cells coexpressing Escherichia coli purine nucleoside phosphorylase does not enhance either the activation or the anti-tumor activity of any of the three prodrugs. Expression of excess adenine phosphoribosyl transferase in bystander cells improves the activity of 6-methylpurine-2'-deoxyriboside, but diminishes the activity of 9-beta-D-arabinofuranosyl-2-fluoroadenine 5'-phosphate. In vitro studies indicate that increasing the expression of adenine phosphoribosyl in the cells does not significantly increase the activation of 6-methylpurine) [Parker 2011]
Names used in Homo sapiens: APRT [Silva 2004a, Crespillo 2003, Di Pietro 2007, Ea 2009, Ceballos-Picot 2009, Iwaki 2010, Baranowska-Bosiacka 2009, Parker 2011, Huyet 2018, Ozeir 2019]; ApTR [Hidaka 1988]; APRT (belongs to the type I phosphoribosyltransferase family) [Silva 2008]; hAPRT [Huyet 2018, Ozeir 2019]

Protein in Thermus thermophilus: studied in [Rehse 2005]; TT_C1250 (Q72I82) [Fateev 2018, Sinitsyna 2017, Zayats 2019, Esipov 2018]; TTHA1614 (Q5SHW6) [Del Arco 2018]; TTHA1614 (Q5SHW6) (chains A-F) [Arco 2019]; TT_C1250 (Q72I82), TT_C1249 (Q72I83) [Tomita 2019]
Natural substrates and products in Thermus thermophilus: 5-phospho-alpha-D-ribosyl-1-diphosphate + adenine -> AMP + diphosphate (the enzyme is involved in the salvage of adenosine, overview) [Rehse 2005]; AMP + diphosphate <=> adenine + 5-phospho-alpha-D-ribose 1-diphosphate [Fateev 2018, Tomita 2019]; adenine + 5-phospho-alpha-D-ribose 1-diphosphate <=> AMP + diphosphate [Del Arco 2018, Sinitsyna 2017, Zayats 2019, Esipov 2018]; adenine + 5-phospho-alpha-D-ribose 1-diphosphate -> AMP + diphosphate [Arco 2019]
Substrates and products in Thermus thermophilus: 5-phospho-alpha-D-ribosyl-1-diphosphate + adenine -> AMP + diphosphate [Rehse 2005]; 2,6-diaminopurine 5-phosphoribosyl nucleotide + diphosphate <=> 2,6-diaminopurine + 5-phospho-alpha-D-ribose 1-diphosphate (low activity) [Fateev 2018]; 2-aminobenzimidazole 5'-phosphoribosyl nucleotide + diphosphate <=> 2-aminobenzimidazole + 5-phospho-alpha-D-ribose 1-diphosphate (very low activity) [Fateev 2018]; 2-chloro-AMP + diphosphate <=> 2-chloroadenine + 5-phospho-alpha-D-ribose 1-diphosphate (best substrate) [Fateev 2018]; 2-fluoro-AMP + diphosphate <=> 2-fluoroadenine + 5-phospho-alpha-D-ribose 1-diphosphate [Fateev 2018]; 2-methoxyadenosine 5'-phosphate + diphosphate <=> 2-methoxyadenine + 5-phospho-alpha-D-ribose 1-diphosphate [Fateev 2018]; allopurinol + 5-phospho-alpha-D-ribose 1-diphosphate <=> ? [Fateev 2018]; purine nucleotide synthesis using TthAPRT and TthHPRT (EC 2.4.2.8). No or poor activity with 8-azaguanine, thymine, 1,2,4-triazole-3-carboxamide, and 1,2,4-triazole-3-carboxy-N-methylamide [Fateev 2018]; N1-methyladenosine 5'-phosphate + diphosphate <=> N1-methyladenosine + 5-phospho-alpha-D-ribose 1-diphosphate (high activity) [Fateev 2018]; N6-benzyladenosine 5'-phosphate + diphosphate <=> N6-benzyladenine + 5-phospho-alpha-D-ribose 1-diphosphate (very low activity) [Fateev 2018]; substrate specificity, overview. TtAPRT2 can use adenine as acceptor for NMP synthesis. But neither guanine nor hypoxanthine or xanthine are recognized as substrates by TtAPRT2 [Del Arco 2018]; 2,6-diaminopurine + 5-phospho-alpha-D-ribose 1-diphosphate <=> 2,6-diaminopurine nucleoside-5'-monophosphate + diphosphate [Arco 2019]; 2-chloroadenine + 5-phospho-alpha-D-ribose 1-diphosphate <=> 2-chloro-AMP + diphosphate [Arco 2019, Sinitsyna 2017, Esipov 2018]; 2-fluoroadenine + 5-phospho-alpha-D-ribose 1-diphosphate <=> 2-fluoro-AMP + diphosphate [Arco 2019, Sinitsyna 2017, Esipov 2018]; 6-methoxyguanine + 5-phospho-alpha-D-ribose 1-diphosphate <=> 6-methoxyguanosine 5'-monophosphate + diphosphate [Arco 2019]; 6-methylpurine + 5-phospho-alpha-D-ribose 1-diphosphate <=> 6-methylpurine ribonucleoside-5'-monophosphate + diphosphate [Arco 2019]; adenine + 5-phospho-alpha-D-ribose 1-diphosphate <=> AMP + diphosphate [Arco 2019]; no activity with 6-oxopurines (7-deazaxanthine and 7-deaza-6-hydroxypurine), 6-thiopurines (6-mercaptopurine), and 6-halopurines (6-chloropurine) [Arco 2019]; 2,6-diaminpurine + 5-phospho-alpha-D-ribose 1-diphosphate <=> 2,6-diaminpurine 5'-phosphoribosyl nucleotide + diphosphate [Sinitsyna 2017, Esipov 2018]
Substrates and products in Thermus thermophilus: 2-methoxyadenine + 5-phospho-alpha-D-ribose 1-diphosphate <=> 2-methoxyadenosine 5'-monophosphate + diphosphate [Sinitsyna 2017, Esipov 2018]; not only adenine but also a number of its derivatives, including 2-chloro- and 2-fluoroadenine, 2-methoxyadenine, N1-methoxyadenine, and 2,6-diaminpurine, are substrates of the enzyme [Sinitsyna 2017]; N1-methoxyadenine + 5-phospho-alpha-D-ribose 1-diphosphate <=> N1-methoxyadenosine 5'-monophosphate + diphosphate [Sinitsyna 2017, Esipov 2018]; the enzyme APRT is specific for adenine, very poor activity with guanine, hypoxanthine, and xanthine [Tomita 2019]; the enzyme encoded by gene TT_C1249 exhibits no detectable activity toward adenine, guanine, hypoxanthine, or xanthine. TTC1249 is a homologue of APRT (APRTh). Lack of activity of APRTh may be due to the replacement of the residues involved in binding the monophosphate of nucleotide [Tomita 2019]; APRT from Thermus thermophilus is known to have broad specificity in relation to adenine analogues, while it shows no significant catalytic activity if stereoisomers of PRPP are used as a substrate, narrow PRPP analogue specificity. One of the key factors determining the substrate specificity of an enzyme is its structure and the conformation of its active site in particular. Enzyme ligand interaction analysis [Zayats 2019]; adenine + 5-phospho-alpha-D-ribose 1-diphosphate <=> AMP + diphosphate (transfer to N9 of adenine) [Esipov 2018]
Metals and ions in Thermus thermophilus: Mg2+ (the presence of magnesium ions promotes the proper spatial orientation of the substrate) [Fateev 2018]; Mg2+ (required) [Del Arco 2018, Arco 2019, Esipov 2018]; Mg2+ (required, enzyme binding structure, overview) [Zayats 2019]
Specific activity in Thermus thermophilus: 0.32 µmol/min/mg (purified recombinant enzyme, pH 8.5, 70°C, substrate adenine) [Del Arco 2018]; 90 µmol/min/mg (substrate 6-methylpurine, pH 8.0, 70°C, recombinant enzyme) [Arco 2019]; 103 µmol/min/mg (substrate 6-methoxyguanine, pH 8.0, 70°C, recombinant enzyme) [Arco 2019]; 405 µmol/min/mg (substrate 2-chloroadenine, pH 8.0, 70°C, recombinant enzyme) [Arco 2019]; 641 µmol/min/mg (substrate 2,6-diaminopurine, pH 8.0, 70°C, recombinant enzyme) [Arco 2019]; 785 µmol/min/mg (substrate 2-fluoroadenine, pH 8.0, 70°C, recombinant enzyme) [Arco 2019]; 14 µmol/min/mg (purified recombinant enzyme, pH and temperature not specified in the publication) [Esipov 2018]

References:
[Arnold 1978] Arnold, W.J.; Kelley, W.N. Adenine phosphoribosyltransferase (1978), Methods Enzymol., 51, 568-574.
[Holden 1979] Holden, J.A.; Meredith, G.S.; Kelley, W.N. Human adenine phosphoribosyltransferase. Affinity purification, subunit structure, amino acid composition, and peptide mapping (1979), J. Biol. Chem., 254, 6951-6955.
[Thomas 1973] Thomas, C.B.; Arnold, W.J.; Kelley, W.N. Human adenine phosphoribosyltransferase. Purification, subunit structure, and substrate specificity (1973), J. Biol. Chem., 248, 2529-2535.
[Wilson 1986] Wilson, J.M.; O'Toole, T.E.; Argos, P.; Shewach, D.S.; Daddona, P.E.; Kelley, W.N. Human adenine phosphoribosyltransferase. Complete amino acid sequence of the erythrocyte enzyme (1986), J. Biol. Chem., 261, 13677-13683.
[Phillips 1999] Phillips, C.L.; Ullman, B.; Brennan, R.G.; Hill, C.P. Crystal structures of adenine phosphoribosyltransferase from Leishmania donovani (1999), EMBO J., 18, 3533-3545.
[Silva 2004a] Silva, M.; Silva, C.H.; Iulek, J.; Thiemann, O.H. Three-dimensional structure of human adenine phosphoribosyltransferase and its relation to DHA-urolithiasis (2004), Biochemistry, 43, 7663-7671.
[Sahota 1994] Sahota, A.; Chen, J.; Boyadijev, S.A.; Gault, M.H.; Tischfield, J.A. Missense mutation in the adenine phosphoribosyl-transferase gene causing 2,8-dihydroxyadenine urolithiasis (1994), Hum. Mol. Genet., 3, 817-818.
[Hidaka 1988] Hidaka, Y.; Tarle, S.A.; Fujimori, S.; Kamatani, N.; Kelley, W.N.; Palella, T.D. Human adenine phosphoribosyl-transferase deficiency. Demonstration of a single mutant allele common to the Japanese (1988), J. Clin. InVest., 81, 945-950.
[Crespillo 2003] Crespillo, J.; Llorente, P.; Argomaniz, L.; Montero, C. APRT from erythrocytes of HGPRT deficient patients: kinetic, regulatory and thermostability properties (2003), Mol. Cell. Biochem., 254, 359-363.
[Taniguchi 2004] Taniguchi, A.; Tsuchida, S.; Kuno, S.; Mita, M.; Machida, T.; Ioritani, N.; Terai, C.; Yamanaka, H.; Kamatani, N. Identification of two novel mutations in adenine phosphoribosyltransferase gene in patients with 2,8-dihydroxyadenine urolithiasis (2004), Nucleosides Nucleotides Nucleic Acids, 23, 1141-1145.
[Di Pietro 2007] Di Pietro, V.; Perruzza, I.; Amorini, A.M.; Balducci, A.; Ceccarelli, L.; Lazzarino, G.; Barsotti, P.; Giardina, B.; Tavazzi, B. Clinical, biochemical and molecular diagnosis of a compound homozygote for the 254 bp deletion-8 bp insertion of the APRT gene suffering from severe renal failure (2007), Clin. Biochem., 40, 73-80.
[Rehse 2005] Rehse, P.H.; Tahirov, T.H. Crystal structure of a purine/pyrimidine phosphoribosyltransferase-related protein from Thermus thermophilus HB8 (2005), Proteins, 61, 658-665.
[Silva 2008] Silva, C.H.; Silva, M.; Iulek, J.; Thiemann, O.H. Structural complexes of human adenine phosphoribosyltransferase reveal novel features of the APRT catalytic mechanism (2008), J. Biomol. Struct. Dyn., 25, 589-597.
[Ea 2009] Ea, H.K.; Bardin, T.; Jinnah, H.A.; Aral, B.; Liote, F.; Ceballos-Picot, I. Severe gouty arthritis and mild neurologic symptoms due to F199C, a newly identified variant of the hypoxanthine guanine phosphoribosyltransferase (2009), Arthritis Rheum., 60, 2201-2204.
[Ceballos-Picot 2009] Ceballos-Picot, I.; Mockel, L.; Potier, M.C.; Dauphinot, L.; Shirley, T.L.; Torero-Ibad, R.; Fuchs, J.; Jinnah, H.A. Hypoxanthine-guanine phosphoribosyl transferase regulates early developmental programming of dopamine neurons: implications for Lesch-Nyhan disease pathogenesis (2009), Hum. Mol. Genet., 18, 2317-2327.
[Iwaki 2010] Iwaki, T.; Kusaka, T.; Ohashi, I.; Nishida, T.; Imai, T.; Itoh, S. Two families with compound heterozygosity for adenine phosphoribosyltransferase deficiency (2010), Pediatr. Nephrol., 25, 1173-1176.
[Baranowska-Bosiacka 2009] Baranowska-Bosiacka, I.; Dziedziejko, V.; Safranow, K.; Gutowska, I.; Marchlewicz, M.; Dolegowska, B.; Rac, M.E.; Wiszniewska, B.; Chlubek, D. Inhibition of erythrocyte phosphoribosyltransferases (APRT and HPRT) by Pb2+: a potential mechanism of lead toxicity (2009), Toxicology, 259, 77-83.
[Parker 2011] Parker, W.B.; Allan, P.W.; Waud, W.R.; Hong, J.S.; Sorscher, E.J. Effect of expression of adenine phosphoribosyltransferase on the in vivo anti-tumor activity of prodrugs activated by E. coli purine nucleoside phosphorylase (2011), Cancer Gene Ther., 18, 390-398.
[Fateev 2018] Fateev, I.V.; Sinitsina, E.V.; Bikanasova, A.U.; Kostromina, M.A.; Tuzova, E.S.; Esipova, L.V.; Muravyova, T.I.; Kayushin, A.L.; Konstantinova, I.D.; Esipov, R.S. Thermophilic phosphoribosyltransferases Thermus thermophilus HB27 in nucleotide synthesis (2018), Beilstein J. Org. Chem., 14, 3098-3105 .
[Del Arco 2018] Del Arco, J.; Martinez, M.; Donday, M.; Clemente-Suarez, V.; Fernandez-Lucas, J. Cloning, expression and biochemical characterization of xanthine and adenine phosphoribosyltransferases from Thermus thermophilus HB8 (2018), Biocatal. Biotransform., 36, 216-223 .
[Arco 2019] Arco, J.D.; Perez, E.; Naitow, H.; Matsuura, Y.; Kunishima, N.; Fernandez-Lucas, J. Structural and functional characterization of thermostable biocatalysts for the synthesis of 6-aminopurine nucleoside-5-monophospate analogues (2019), Biores. Technol., 276, 244-252 .
[Huyet 2018] Huyet, J.; Ozeir, M.; Burgevin, M.C.; Pinson, B.; Chesney, F.; Remy, J.M.; Siddiqi, A.R.; Lupoli, R.; Pinon, G.; Saint-Marc, C.; Gibert, J.F.; Morales, R.; Ceballos-Picot, I.; Barouki, R.; Daignan-Fornier, B.; Olivier-Bandini, A.; Auge, F.; Nioche, P. Structural insights into the forward and reverse enzymatic reactions in human adenine phosphoribosyltransferase (2018), Cell Chem. Biol., 25, 666-676.e4 .
[Sinitsyna 2017] Sinitsyna, E.; Timofeev, V.; Tuzova, E.; Kostromina, M.; Murav'eva, T.; Esipov, R.; Kuranova, I. Crystallization and preliminary X-ray diffraction study of recombinant adenine phosphoribosyltransferase from the thermophilic bacterium Thermus thermophilus strain HB27 (2017), Crystallogr. Rep., 62, 580-583 .
[Tomita 2019] Tomita, T.; Matsushita, H.; Yoshida, A.; Kosono, S.; Yoshida, M.; Kuzuyama, T.; Nishiyama, M. Glutamate dehydrogenase from Thermus thermophilus is activated by AMP and leucine as a complex with catalytically inactive adenine phosphoribosyltransferase homolog (2019), J. Bacteriol., 201, e00710-18 .
[Ozeir 2019] Ozeir, M.; Huyet, J.; Burgevin, M.C.; Pinson, B.; Chesney, F.; Remy, J.M.; Siddiqi, A.R.; Lupoli, R.; Pinon, G.; Saint-Marc, C.; Gibert, J.F.; Morales, R.; Ceballos-Picot, I.; Barouki, R.; Daignan-Fornier, B.; Olivier-Bandini, A.; Auge, F.; Nioche, P. Structural basis for substrate selectivity and nucleophilic substitution mechanisms in human adenine phosphoribosyltransferase catalyzed reaction (2019), J. Biol. Chem., 294, 11980-11991 .
[Zayats 2019] Zayats, E.A.; Timofeev, V.I.; Kostromina, M.A.; Esipov, R.S. An explanation for the narrow carbohydrate substrate specificity of adenine phosphoribosyltransferase from Thermus thermophilus from the model of the enzyme, substrate, and magnesium cation cofactor complex (2019), J. Biomol. Struct. Dyn., 37, 4460-4464 .
[Esipov 2018] Esipov, R.; Timofeev, V.; Sinitsyna, E.; Tuzova, E.; Esipova, L.; Kostromina, M.; Kuranova, I.; Miroshnikov, A. Three-dimensional structure of recombinant adenine phosphoribosyltransferase from thermophilic bacterial strain Thermus thermophilus HB27 (2018), Russ. J. Bioorg. Chem., 44, 504-510 .